# Pancreatic progenitor cells
Organism: Homo sapiens
Source: PanglaoDB, cell type

Members (15):
ARX, CTNNB1, CXCR4, EPAS1, ISL1, MFNG, NEUROG3, NKX2-2, ONECUT1, PDX1, PTF1A, RGS16, RPL23A, SOX9, YAP1